iSbBS512_1146: Alternate Carbon metabolism
Organism: Shigella boydii CDC 3083-94
1 reaction and 2 genes.

1. 2,4-dihydroxyhept-2-ene-1,7-dioic acid aldolase (DHEDAA), EC 4.1.2.52
   2,4-Dihydroxyhept-2-enedioate -> Pyruvate + Succinic semialdehyde  (cytosol)
   Genes: hpaI [SbBS512_E4885] and rhmA

Genes: hpaI, rhmA